Curated chemical-gene interactions, Comparative Toxicogenomics Database
Organism: Homo sapiens

The compound binds to protein:
- ESR1 (PMID 16231125)

Interactions in context:
- the compound inhibits the reaction [Estradiol binds to ESR1 protein] (PMID 16231125)

Compound: Santowhite powder (MeSH C030594)
